# PTPN11
Type: protein
Organism: Homo sapiens
Identifier: Q06124
Protein name: Tyrosine-protein phosphatase non-receptor type 11

Curated causal relations that act on it:
1. FCRL3 (Fc receptor-like protein 3) up-regulates the activity of PTPN11 by binding.
  Evidence (PMID 12051764; in vitro): Tyrosine phosphorylation of SPAP2a by c-Src and in vitro. Tyrosine-phosphorylated SPAP2 is specifically associated with SH2 domain-containing tyrosine kinases Syk and Zap70 and SH2 domain-containing tyrosine phosphatases SHP-1 and SHP-2. Site-specific mutagenesis studies revealed that tyrosyl residues 650 and 662 embedded in the ITIMs are responsible for the binding of Syk and Zap70 while tyrosyl residues 692 and 722 embedded in the ITIMs are involved in interactions with SHP-1 and SHP-2.
2. FLT3 (Receptor-type tyrosine-protein kinase FLT3) up-regulates the activity of PTPN11 by binding; regulator modified by phosphorylation:Tyr599.
  Evidence (PMID 16684964; Mus musculus, 32D cell): Y599 was additionally found to interact with the protein tyrosine phosphatase SHP2 in a phosphorylation-dependent manner. As Y599F-Flt3-32D was unable to associate with and to phosphorylate SHP2 and since silencing of SHP2 in WT-Flt3-expressing cells mimicked the Y599F-Flt3 phenotype, we hypothesize that recruitment of SHP2 to pY599 contributes to FL-mediated Erk activation and proliferation.
3. LEPR (Leptin receptor) up-regulates the activity of PTPN11 by binding.
  Evidence (PMID 11085989; Homo sapiens): Because the long leptin receptor lacking tyrosine 985 exhibits a significantly reduced ability to activate ERK phosphorylation, this residue is at least in part mediating stimulation of the ERK pathway by ObRb. This residue binds SHP-2 and is required for tyrosine phosphorylation of SHP-2
4. ABL1 (Tyrosine-protein kinase ABL1) up-regulates the activity of PTPN11 by phosphorylation at Tyr580 (REDSARVyENVGLMQ).
  Evidence (PMID 18827006; Homo sapiens): Direct phosphorylation of SHP-2 by Abl kinases (Y580) promotes sustained activation of SHP-2 signaling and proliferation, and c-Abl/Abl-Related Gene-dependent activation of tyrosine kinase X further potentiates SHP-2 signaling by phosphorylating SHP-2 on Y63. Endogenous Abl kinases phosphorylate SHP-2 on Y580 and induce sustained ERK phosphorylation in response to PDGF.
5. EGFR (Epidermal growth factor receptor) up-regulates the activity of PTPN11 by phosphorylation at Tyr542 (SKRKGHEyTNIKYSL).
  Evidence (PMID 19427850; Homo sapiens): EGFRvIII transformation may be due to the enhanced PTPase activity from higher basal SHP-2 Tyr542 phosphorylation induced by EGFRvIII ( xref ). These results suggest that EGFRvIII expression recruits SHP-2 to an activated complex and induces SHP-2 Tyr542 and its PTPase activity in GBM cells.
6. FRS2 (Fibroblast growth factor receptor substrate 2) up-regulates PTPN11 by phosphorylation.
  Evidence (PMID 9632781; Homo sapiens): In addition to the direct interactions with grb2, tyrosine-phosphorylated frs2 forms a complex with the sh2 domain-containing protein tyrosine phosphatase shp2. This interaction results in tyrosine phosphorylation of shp2 and complex formation between shp2 and grb2. the catalytic activity of shp2 is essential for a sustained map kinase response and for potentiation of fgf-induced neurite outgrowth in pc12 cells
7. JAK1 (Tyrosine-protein kinase JAK1) up-regulates the activity of PTPN11 by phosphorylation at Tyr327 (NSKPKKSyIATQGCL), Tyr304 (PNEPVSDyINANIIM).
  Evidence (PMID 8995399; Chlorocebus aethiops): Tyrosine residues 304 and 327 in shp-2 are phosphorylated by jaks, and phosphorylated shp-2 can associate with the downstream adapter protein grb2
  Evidence (PMID 8995399; Chlorocebus aethiops): Tyrosine residues 304 and 327 in shp-2 are phosphorylated by jaks, and phosphorylated shp-2 can associate with the downstream adapter protein grb2.
8. JAK2 (Tyrosine-protein kinase JAK2) up-regulates the activity of PTPN11 by phosphorylation at Tyr304 (PNEPVSDyINANIIM), Tyr327 (NSKPKKSyIATQGCL).
  Evidence (PMID 8995399; Chlorocebus aethiops, COS cell): Tyrosine residues 304 and 327 in shp-2 are phosphorylated by jaks, and phosphorylated shp-2 can associate with the downstream adapter protein grb2
9. KIT (Mast/stem cell growth factor receptor Kit) up-regulates the activity of PTPN11 by phosphorylation.
  Evidence (PMID 22806893; Mus musculus, 32D cell): SHP2 can be phosphorylated at 2 C-terminal tyrosyl residues by receptor tyrosine kinases, including KIT as well as cytosolic tyrosine kinases, including Src and Abl. The level of tyrosyl phosphorylation of SHP2 has been associated with its recruitment to the receptor.Thus, pharmacologic inhibition of SHP2 phosphatase function might permit SHP2 to return to its inactive conformation resulting in reduced tyrosine phosphorylation.
10. PDGFRB (Platelet-derived growth factor receptor beta) up-regulates the activity of PTPN11 by phosphorylation at Tyr542 (SKRKGHEyTNIKYSL).
  Evidence (PMID 8041791; Mus musculus, NIH-3T3 cell): Upon PDGF stimulation, SHPTP2 binds to the PDGFR and becomes tyrosine-phosphorylated. We have identified tyrosine-542 (pY542TNI) as the major in vivo site of SHPTP2 tyrosine phosphorylation. phosphorylation of SHPTP2 couples Grb2 to PDGFR in vivo, providing a mechanism for Ras activation by PDGFR and for positive signaling via SHPTP2 and Csw.
11. DDR1 (Epithelial discoidin domain-containing receptor 1) up-regulates the activity of PTPN11 by relocalization.
  Evidence (PMID 16611743; Canis lupus familiaris, MDCK cell): Overexpression of DDR1a/b increased the interaction of DDR1 with SHP-2 and up-regulated the tyrosine phosphatase activity of SHP-2.
12. HOOK1 (Protein Hook homolog 1) down-regulates the activity of PTPN11 by binding.
  Evidence (PMID 25331952; Homo sapiens, A-549 cell): The protein-tyrosine phosphatase domain and N-terminal SH2 domain of SHP2 directly interacted with Hook1. Down-regulation of Hook1 increased SHP2 activity. These results suggested that Hook1 was an endogenous negative regulator of SHP2 phosphatase activity.
13. 8-Hydroxy-7-(6-sulfo-naphthalen-2-ylazo)-quinoline-5-sulfonic acid (chemical) down-regulates the activity of PTPN11 by chemical inhibition.
  Evidence (PMID 19233143; in vitro): In this study, we screened protein tyrosine phosphatases (PTPs) by in vitro phosphatase assays to identify PTPs that are inhibited by 8-hydroxy-7-(6-sulfonaphthalen-2-yl)diazenyl-quinoline-5-sulfonic acid (NSC-87877), a potent inhibitor of SHP-1 and SHP-2 PTPs.
14. 8-oxo-7-[(6-sulfo-2-naphthalenyl)hydrazinylidene]-5-quinolinesulfonic acid (chemical) down-regulates the activity of PTPN11 by chemical inhibition.
  Evidence (PMID 16717135; Homo sapiens): These results identified NSC-87877 as the first PTP inhibitor capable of inhibiting Shp2 PTP in cell cultures without a detectable off-target effect.
15. PKA (protein family: PRKACA, PRKACG, PRKACB) down-regulates the activity of PTPN11 by phosphorylation at Ser189 (GGGERFDsLTDLVEH), Thr73 (YGGEKFAtLAELVQY).
  Evidence (PMID 25802336; Homo sapiens, HEK-293T cell): We identified two key amino acids in Shp2 that are phosphorylated by PKA. Thr-73 contributes a helix cap to helix αB within the N-terminal SH2 domain of Shp2, whereas Ser-189 occupies an equivalent position within the C-terminal SH2 domain. Utilizing double mutant PKA phosphodeficient (T73A/S189A) and phosphomimetic (T73D/S189D) constructs, in vitro binding assays, and phosphatase activity assays, we demonstrate that phosphorylation of these residues disrupts Shp2 interaction with tyrosine-phosphorylated ligands and inhibits its protein-tyrosine phosphatase activity.
16. PRKACA (cAMP-dependent protein kinase catalytic subunit alpha) down-regulates the activity of PTPN11 by phosphorylation at Thr73 (YGGEKFAtLAELVQY), Ser189 (GGGERFDsLTDLVEH).
  Evidence (PMID 25802336; Homo sapiens, HEK-293T cell): We identified two key amino acids in Shp2 that are phosphorylated by PKA. Thr-73 contributes a helix cap to helix αB within the N-terminal SH2 domain of Shp2, whereas Ser-189 occupies an equivalent position within the C-terminal SH2 domain. Utilizing double mutant PKA phosphodeficient (T73A/S189A) and phosphomimetic (T73D/S189D) constructs, in vitro binding assays, and phosphatase activity assays, we demonstrate that phosphorylation of these residues disrupts Shp2 interaction with tyrosine-phosphorylated ligands and inhibits its protein-tyrosine phosphatase activity.
17. PRKCA (Protein kinase C alpha type) acts, with unknown effect, on PTPN11 by phosphorylation at Ser595 (GLMQQQKsFR).
  Evidence (PMID 11781100; Homo sapiens): In summary, SHP2 is phosphorylated on serine residues 576 and 591 by PKC isoforms alpha, beta 1, beta 2, and eta.
18. PRKCB (Protein kinase C beta type) acts, with unknown effect, on PTPN11 by phosphorylation at Ser576 (CAEMREDsARVYENV), Ser595 (GLMQQQKsFR).
  Evidence (PMID 11781100; Homo sapiens): In summary, SHP2 is phosphorylated on serine residues 576 and 591 by PKC isoforms alpha, beta 1, beta 2, and eta.
19. PRKCH (Protein kinase C eta type) acts, with unknown effect, on PTPN11 by phosphorylation at Ser595 (GLMQQQKsFR), Ser576 (CAEMREDsARVYENV).
  Evidence (PMID 11781100; Homo sapiens): In summary, SHP2 is phosphorylated on serine residues 576 and 591 by PKC isoforms alpha, beta 1, beta 2, and eta.
  Evidence (PMID 11781100; Homo sapiens): In summary, SHP2 is phosphorylated on serine residues 576 and 591 by PKC isoforms alpha, beta 1, beta 2, and eta